Possible Homo sapiens genes, matched automatically to the figure's text: CCN1, PTK2, PIK3CG, AKT1, AKT2, AKT3, CHUK, IKBKB, IKBKG, IKBKE, TBK1, RELA, SYT1, GORASP1, WNK1, NFKB1, CD40, ARHGEF7, ASCC1, H3P40, PTGS2

Caption: Schematic diagram of the signaling pathways involved in Cysteine-rich 61 (Cyr61)-induced cyclooxygenase (COX)-2 production in RF/6A cells. Cyr61 increases COX-2 expression by binding to the integrin and by activating FAK, PI3K/Akt, and IKK, which trigger NF-κB, resulting in the transactivation of COX-2 expression
Paper: Cysteine-rich 61 mediates inflammation by the NF-κB/cyclooxygenase-2 pathway in RF/6A cells. Po-Ting Yeh, et al. Taiwan J Ophthalmol. 2025;15(2). PMC12204669, F7
Pathway figure: Signaling pathways involved in Cysteine-rich 61 (Cyr61)-induced cyclooxygenase (COX)-2 production in RF/6A cells
